Reaction catalysed:
- D-gluconate + NADP(+) = 5-dehydro-D-gluconate + NADPH + H(+)
- D-gluconate + NAD(+) = 5-dehydro-D-gluconate + NADH + H(+)
Rhea reactions: D-gluconate + NADP(+) = 5-dehydro-D-gluconate + NADPH + H(+) (RHEA:23936); D-gluconate + NAD(+) = 5-dehydro-D-gluconate + NADH + H(+) (RHEA:23940)
Pathways recorded on its proteins:
- Carbohydrate acid metabolism; L-idonate degradation (2)

Swiss-Prot proteins (2 in 2 organisms):
- Escherichia coli (strain K12): idnO (P0A9P9)
- Escherichia coli O6:H1 (strain CFT073 / ATCC 700928 / UPEC): idnO (P0A9Q0)

This is EC 1.1.1.69, gluconate 5-dehydrogenase.
Other names: 5-keto-D-gluconate 5-reductase; 5-ketogluconate 5-reductase; 5-ketogluconate reductase
Class: Oxidoreductases (EC 1.-.-.-) > Acting on the CH-OH group of donors (EC 1.1.-.-) > With NAD(+) or NADP(+) as acceptor (EC 1.1.1.-)
